Organism: Escherichia coli K-12 MG1655
Source: RegulonDB 14.5
Location: 3423423-3428762, reverse strand
Promoter sequences: the transcription start is the capital letter

Genes in order:
1. rrsD (b3278): 16S ribosomal RNA
2. ileU (b3277): tRNA-Ile(GAU)
3. alaU (b3276): tRNA-Ala(UGC)
4. rrlD (b3275): 23S ribosomal RNA
5. rrfD (b3274): 5S ribosomal RNA
6. thrV (b3273): tRNA-Thr(GGU)
7. rrfF (b3272): 5S ribosomal RNA

Transcription units:
- rrsD, ileU, alaU, rrlD, rrfD, thrV, rrfF, from promoter rrsDp1 (sigma70), start -285 from rrsD, sequence cagaaaaaaagatcaaaaaaatacttgtgcaaaaaattgggatccctataatgcgcctccGttgagacgacaacgtgaaac; activated by Fis; repressed by ppGpp, DksA, DksA-ppGpp, NhaR-Na+; ends at a mapped terminator. Weak evidence, PMID 12504278, 14526030, 15568992, 15686546, 15590778, 2434021, 8531889, 7517053, 35552441.
- rrsD, ileU, alaU, rrlD, rrfD, thrV, rrfF, from promoter rrsDp2 (sigma70), start -178 from rrsD, sequence agagaaaaaaatcctgaaattcagggttgactctgaaagaggaaagcgtaatatacgccaCctcgcgacagtgagctgaaa; repressed by NhaR-Na+; ends at a mapped terminator. Weak evidence, PMID 12504278, 14526030, 15568992, 15686546, 15590778, 2434021, 8531889, 7517053, 35552441.
- rrsD, ileU, alaU, rrlD, rrfD, thrV, rrfF, from promoter rrsDp (sigma32), start -285 from rrsD, sequence cagaaaaaaagatcaaaaaaatacttgtgcaaaaaattgggatccctataatgcgcctccGttgagacgacaacgtgaaac; activated by Fis; repressed by DksA-ppGpp, DksA, ppGpp, H-NS, Lrp-L-leucine; ends at a mapped terminator. Weak evidence, PMID 12504278, 14526030, 15568992, 15686546, 15590778, 2434021, 8531889, 7517053, 35552441.

Operon: rrsD-ileU-alaU-rrlD-rrfD-thrV-rrfF
